rno-miR-18a-5p
Rattus norvegicus, miRTarBase

Content: experimentally tested microRNA to target interactions; genes are those of the organism named

Repressed targets with strong evidence (2):
- Prmt5 (protein arginine methyltransferase 5): Western blot; PMID 19167416
- Myc (MYC proto-oncogene, bHLH transcription factor): Western blot; PMID 19167416
